Intracellular source/sink in Homo sapiens
Subsystem of Recon3D, a genome-scale metabolic model of Homo sapiens. It holds 95 reactions.

Boundary reactions, cytosol, both ways: Trans-Dodec-2-enoyl-CoA; Decadienoyl Coenzyme A; Tetradecadienoyl Coenzyme A; Tetradecenoyl-CoA;(2E)-Tetradecenoyl-CoA; Octadecenoyl Coenzyme A; 5-Hydroperoxy-6-trans-8,11,14-cis-eicosatetraenoate; Cervonic acid, C22:6 n-3; 13-Docosenoyl Coenzyme A; Flavin adenine dinucleotide oxidized; 25-Hydroxyvitamin D2; Fatty acid 9-cis-retinol; Glycogen, structure 2 (glycogenin-1,6-{7[1,4-Glc], 4[1,4-Glc]}); Glycolithocholate; Linoleic acid (all cis C18:2) n-6; Tauroursodeoxycholate; Sulfoglycolithocholate(2-); 2-[(4R)-4-[(1S,2S,5R,7R,10R,11S,14R,15R)-2,15-dimethyl-5-(sulfonatooxy)tetracyclo[8.7.0.0^{2,7}.0^{11,15}]heptadecan-14-yl]pentanamido]ethane-1-sulfonate; Tyr-194 of apo-glycogenin protein (primer for glycogen synthesis); Alpha-Tocopherol; Biotin; Cervonyl coenzyme A; Linoleic coenzyme A; Gamma-linolenoyl-CoA; Nicotinamide adenine dinucleotide; Palmitoyl-CoA (n-C16:0CoA); Pyridoxal; Pyridoxine; All-trans-Retinol; Triacylglycerol (homo sapiens); Taurocholic acid; Taurodeoxycholate; 5,6,7,8-Tetrahydrofolate; Timnodonic acid C20:5, n-3; Timnodonyl coenzyme A; Calciol; (+)-Vitamin D3; 3alpha,7alpha-Dihydroxy-5beta-cholestanate; 3alpha,7alpha,12alpha-Trihydroxy-5beta-cholestanoate; 7alpha-Hydroxycholest-4-en-3-one; 7alpha,12alpha-Dihydroxycholest-4-en-3-one; Deoxycholate; 5beta-cholestane-3alpha,7alpha,12alpha,24S,25-pentol; 3,4-Dihydroxyphenylacetaldehyde; L-Histidine; L-Lysine; L-Threonine; L-Valine; L-Alanine; L-Arginine; L-Asparagine; L-Proline; L-Tyrosine; Decenoyl Coenzyme A; Octenoyl Coenzyme A; Band membrane protein (universal, erythrocyte -> 2.1,3,4.1); Fatty acid 11-cis-retinol; Chenodeoxycholate; Lithocholate; Taurolithocholate; Ursodeoxycholate; Glycoursodeoxycholate; Sulfochenodeoxycholate; Choline; Cholate c; Coenzyme A; L-Isoleucine; L-Leucine; L-Methionine; L-Phenylalanine; L-Tryptophan; L-Aspartate; L-Cysteine; L-Glutamine; L-Glutamate; L-Serine; Glycine; L-Citrulline; Chenodeoxyglycocholate; Iron (Fe3+); Glycocholate; Hexadecanoate (n-C16:0); Alpha-Linolenoyl-CoA; Nicotinamide adenine dinucleotide phosphate; Octadecenoyl-CoA (n-C18:1CoA); Phylloquinone; Pyridoxamine; Fatty acid retinol; Stearoyl-CoA (n-C18:0CoA); Taurochenodeoxycholate; Thiamine diphosphate; Thiamin triphosphate; 3alpha,7alpha,26-Trihydroxy-5beta-cholestane; 7-Ketolithocholate.
Boundary reactions, endoplasmic reticulum, both ways: Protein-linked serine residue (glycosaminoglycan attachment site); Glycophosphatidylinositol (GPI)-anchored protein precursor.
Boundary reactions, lysosome, both ways: 4-Aminobutanoate.